MNXR103751: RE2876

Reaction: 17-hydroperoxy-H4-neuroprostane (MNXM163648) = 17-hydroxy-E4-neuroprostane (MNXM734392) + H2O (WATER)
Not balanced or not checked.
Compounds:
- 17-hydroperoxy-H4-neuroprostane (MNXM163648; biggM:CE6450), C22H31O6, charge -1, SMILES CC/C=C\CC(/C=C/[C@H]1C2CC(OO2)[C@@H]1CC=CC/C=C\CCC(=O)[O-])OO
- 17-hydroxy-E4-neuroprostane (MNXM734392; chebi:174980), C22H32O5, charge 0, SMILES CC/C=C\CC(O)/C=C/C1C(O)CC(=O)C1C/C=C\C/C=C\CCC(=O)O
- H2O (WATER; mnx:WATER), H2O, charge 0, SMILES [H]O[H]

The same reaction in each source database:
- BiGG RE2876C (RE2876): H2O H2O + 17-hydroxy-E4-neuroprostane = 2 H+ + 17-hydroperoxy-H4-neuroprostane
